Pathway figure: Proteomic and selected metabolite analysis of grape berry tissues under well watered and water-deficit stress conditions
Paper: Proteomic and selected metabolite analysis of grape berry tissues under well watered and water-deficit stress conditions. Jérôme Grimplet, et al. Proteomics. ;9(9):2503-2528. PMC4090949, F8

Caption: Underlined names indicate the enzymes or metabolites more abundant in skin; Boxed name indicates the metabolite more abundant in the seed.
